S-NEDD8-yl-NEDD8-E1-L-cysteine (cpd36740) in ModelSEED biochemistry

formula C5H9N2O2R3S, charge 2; SMILES *[NH2+]CC(=O)SC[C@H]([NH2+]*)C(*)=O

Synonyms: an [E1 NEDD8-activating enzyme]-S-[NEDD8 protein]-yl-L-cysteine

MetaCyc S-NEDD8-yl-NEDD8-E1-L-cysteine

Formed in:
- ATP + L-Cysteine-Desulfurases + N-Alkylglycine <=> PPi + AMP + S-NEDD8-yl-NEDD8-E1-L-cysteine (rxn40800, EC 6.2.1.r)
Consumed in:
- S-NEDD8-yl-NEDD8-E1-L-cysteine <=> S-NEDD8-yl-NEDD8-E2-L-cysteine (rxn48299, EC 2.3.2.t)